DTTP biosynthesis in Bacillus anthracis

Class: Pyrimidine metabolism

Member: Thymidylate synthase, gene thyA (BA_2236), UniProt Q81R23, EC 2.1.1.45
  dUMP + (6R)-5,10-methylene-5,6,7,8-tetrahydrofolate = 7,8-dihydrofolate + dTMP [RHEA:12104]
  Location: Cytoplasm
  Function: Catalyzes the reductive methylation of 2'-deoxyuridine-5'-monophosphate (dUMP) to 2'-deoxythymidine-5'-monophosphate (dTMP) while utilizing 5,10-methylenetetrahydrofolate (mTHF) as the methyl donor and reductant in the reaction, yielding dihydrofolate (DHF) as a by-product. This enzymatic reaction provides an intracellular de novo source of dTMP, an essential precursor for DNA biosynthesis.
  Evidence for the pathway: by sequence model
